A compound

Properties
* Formula: C24H40N3O16R

Reactions
* UDP-N-acetyl-alpha-D-glucosamine + N-Acetyl-beta-D-glucosaminyl-(1->3)-N-acetyl-D-galactosaminyl-R <=> UDP + this compound (R03514, EC 2.4.1.148)

Pathways
* Mucin type O-glycan biosynthesis (map00512)
* Metabolic pathways (map01100)

This compound is N-Acetyl-beta-D-glucosaminyl-(1->6)-[N-acetyl-beta-D-glucosaminyl-(1->3)]-N-acetyl-alpha-D-galactosaminyl-R.
KEGG compound C04917
Also called: N-Acetyl-beta-D-glucosaminyl-(1->6)-[N-acetyl-beta-D-glucosaminyl-(1->3)]-N-acetyl-D-galactosaminyl-R; Core 4

Comment
* Generic compound in reaction hierarchy
* R = Ser/Thr residue of glycoprotein
* Same as: G00029

Cross-references
* PubChem: 7465
* ChEBI: 16478
